MNXR204788: reaction in the MetaNetX namespace

Reaction: NADH + acetyl-CoA + 5,8,11,14,17-eicosapentenoylcoa + H(+) = CoA + 2,7,10,13,16,19-Docosahexenoyl Coenzyme A + NAD(+) + H2O
Mass and charge balanced.
Compounds:
- NADH (MNXM10; chebi:57945), C21H27N7O14P2, charge -2, SMILES NC(=O)C1=CN([C@@H]2O[C@H](COP(=O)([O-])OP(=O)([O-])OC[C@H]3O[C@@H](N4C=NC5=C4N=CN=C5N)[C@H](O)[C@@H]3O)[C@@H](O)[C@H]2O)C=CC1
- acetyl-CoA (MNXM1104266; chebi:57288), C23H34N7O17P3S, charge -4, SMILES CC(=O)SCCNC(=O)CCNC(=O)[C@H](O)C(C)(C)COP(=O)([O-])OP(=O)([O-])OC[C@H]1O[C@@H](N2C=NC3=C2N=CN=C3N)[C@H](O)[C@@H]1OP(=O)([O-])[O-]
- 5,8,11,14,17-eicosapentenoylcoa (MNXM1560292; vmhM:5eipencoa), C41H60N7O17P3S, charge -4, SMILES CC/C=C/C/C=C/C/C=C/C/C=C/C/C=C/CCCC(=O)SCCN=C([O-])CCN=C([O-])[C@H](O)C(C)(C)COP(=O)(O)OP(=O)(O)OC[C@H]1O[C@@H](N2C=NC3=C(N)N=CN=C32)[C@H](O)[C@@H]1OP(=O)([O-])[O-]
- H(+) (MNXM1; mnx:PROTON), H, charge 1, SMILES [H+]
- CoA (MNXM727276; chebi:57287), C21H32N7O16P3S, charge -4, SMILES CC(C)(COP(=O)([O-])OP(=O)([O-])OC[C@H]1O[C@@H](N2C=NC3=C2N=CN=C3N)[C@H](O)[C@@H]1OP(=O)([O-])[O-])[C@@H](O)C(=O)NCCC(=O)NCCS
- 2,7,10,13,16,19-Docosahexenoyl Coenzyme A (MNXM744410; biggM:2docohexecoa), C43H62N7O17P3S, charge -4, SMILES CC/C=C/C/C=C/C/C=C/C/C=C/C/C=C/CCC/C=C/C(=O)SCCNC(=O)CCNC(=O)[C@H](O)C(C)(C)COP(=O)([O-])OP(=O)([O-])OC[C@H]1O[C@@H](N2C=NC3=C(N)N=CN=C32)[C@H](O)[C@@H]1OP(=O)([O-])[O-]
- NAD(+) (MNXM8; chebi:57540), C21H26N7O14P2, charge -1, SMILES NC(=O)C1=CC=C[N+]([C@@H]2O[C@H](COP(=O)([O-])OP(=O)([O-])OC[C@H]3O[C@@H](N4C=NC5=C4N=CN=C5N)[C@H](O)[C@@H]3O)[C@@H](O)[C@H]2O)=C1
- H2O (WATER; mnx:WATER), H2O, charge 0, SMILES [H]O[H]

The same reaction in each source database:
- VMH FAOXC226C205m: Water + Nicotinamide adenine dinucleotide + Coenzyme A + 2,7,10,13,16,19-docosahexenoylcoa => h + Nicotinamide adenine dinucleotide - reduced + Acetyl-CoA + 5,8,11,14,17-eicosapentenoylcoa
